Glycolysis in Clostridium botulinum (strain 657 / Type Ba4)

Class: Carbohydrate degradation

Sub-pathway: D-glyceraldehyde 3-phosphate and glycerone phosphate from D-glucose
Step 3 of 4: ATP-dependent 6-phosphofructokinase, gene pfkA (CLJ_B3676), UniProt C3KV06, EC 2.7.1.11
  beta-D-fructose 6-phosphate + ATP = beta-D-fructose 1,6-bisphosphate + ADP + H(+) [RHEA:16109]
  Cofactors: Mg(2+)
  Regulation: Allosterically activated by ADP and other diphosphonucleosides, and allosterically inhibited by phosphoenolpyruvate.
  Location: Cytoplasm
  Evidence for the pathway: by sequence model

Sub-pathway: pyruvate from D-glyceraldehyde 3-phosphate
Step 2 of 5: Phosphoglycerate kinase, gene pgk (CLJ_B0275), UniProt C3KYR4, EC 2.7.2.3
  (2R)-3-phosphoglycerate + ATP = (2R)-3-phospho-glyceroyl phosphate + ADP [RHEA:14801]
  Location: Cytoplasm
  Evidence for the pathway: by sequence model
Step 4 of 5: Enolase, gene eno (CLJ_B0278), UniProt C3KZ49, EC 4.2.1.11
  (2R)-2-phosphoglycerate = phosphoenolpyruvate + H2O [RHEA:10164]
  Cofactors: Mg(2+)
  Location: Cytoplasm. Secreted. Cell surface
  Function: Catalyzes the reversible conversion of 2-phosphoglycerate (2-PG) into phosphoenolpyruvate (PEP). It is essential for the degradation of carbohydrates via glycolysis.
  Evidence for the pathway: by sequence model
